Regulog: DR2501 - Deinococcus-Thermus
Species: Deinococcus-Thermus
Database: RegPrecise 3
Biological process: Sugar utilization
Regulator family: LacI
Regulator type: Transcription factor
Regulation mode: repressor
Genomes: Deinococcus radiodurans R1 (3 genes); Deinococcus geothermalis DSM 11300 (4 genes); Deinococcus deserti VCD115 (3 genes)
Most common sites: GATCTGAAACGTTTCAGATC, AGACTGAATCGTTTCAGTTG, CATCTGAAACGATTCAGTCC, CAACTGAAACGATTCAGTCT, AGGCTAAATCGATTTAGATC, GATCTAAATCGATTTAGCCT

Regulated gene orthologs, most conserved first:
- DR2501 (Predicted sugar utilization transcriptional regulator, LacI family): 3 of 3 genomes (DR2501, Dgeo_2243, Deide_01360)
- DR2502 (Predicted sugar permease, MFS family): 3 of 3 genomes (DR2502, Dgeo_2244, Deide_01350)
- aglA (putative alpha-glucosidase (EC 3.2.1.20)): 2 of 3 genomes (DR1375, Dgeo_0672)
- galE (UDP-glucose 4-epimerase (EC 5.1.3.2)): 2 of 3 genomes (Dgeo_2242, Deide_01370)
